Curated chemical-gene interactions, Comparative Toxicogenomics Database (part 3 of 110)
Organism: Homo sapiens

- [NOG protein co-treated with Phenylmercuric Acetate co-treated with the compound co-treated with 4-(5-benzo(1,3)dioxol-5-yl-4-pyridin-2-yl-1H-imidazol-2-yl)benzamide] results in increased expression of ADM mRNA (PMID 27188386)
- [NOG protein co-treated with Valproic Acid co-treated with the compound co-treated with 4-(5-benzo(1,3)dioxol-5-yl-4-pyridin-2-yl-1H-imidazol-2-yl)benzamide] results in decreased expression of ADNP mRNA (PMID 27188386)
- [NOG protein co-treated with Phenylmercuric Acetate co-treated with the compound co-treated with 4-(5-benzo(1,3)dioxol-5-yl-4-pyridin-2-yl-1H-imidazol-2-yl)benzamide] results in decreased expression of ADNP2 mRNA (PMID 27188386)
- [NOG protein co-treated with Phenylmercuric Acetate co-treated with the compound co-treated with 4-(5-benzo(1,3)dioxol-5-yl-4-pyridin-2-yl-1H-imidazol-2-yl)benzamide] results in decreased expression of ADORA1 mRNA (PMID 27188386)
- [NOG protein co-treated with Valproic Acid co-treated with the compound co-treated with 4-(5-benzo(1,3)dioxol-5-yl-4-pyridin-2-yl-1H-imidazol-2-yl)benzamide] results in decreased expression of ADORA1 mRNA (PMID 27188386)
- [NOG protein co-treated with entinostat co-treated with the compound co-treated with 4-(5-benzo(1,3)dioxol-5-yl-4-pyridin-2-yl-1H-imidazol-2-yl)benzamide] results in increased expression of ADORA2B mRNA (PMID 27188386)
- [NOG protein co-treated with Valproic Acid co-treated with the compound co-treated with 4-(5-benzo(1,3)dioxol-5-yl-4-pyridin-2-yl-1H-imidazol-2-yl)benzamide] results in increased expression of ADORA2B mRNA (PMID 27188386)
- [NOG protein co-treated with entinostat co-treated with the compound co-treated with 4-(5-benzo(1,3)dioxol-5-yl-4-pyridin-2-yl-1H-imidazol-2-yl)benzamide] results in increased expression of ADRA2A mRNA (PMID 27188386)
- [NOG protein co-treated with Panobinostat co-treated with the compound co-treated with 4-(5-benzo(1,3)dioxol-5-yl-4-pyridin-2-yl-1H-imidazol-2-yl)benzamide] results in increased expression of ADRA2A mRNA (PMID 27188386)
- [NOG protein co-treated with Phenylmercuric Acetate co-treated with the compound co-treated with 4-(5-benzo(1,3)dioxol-5-yl-4-pyridin-2-yl-1H-imidazol-2-yl)benzamide] results in increased expression of ADRA2A mRNA (PMID 27188386)
- [NOG protein co-treated with Phenylmercuric Acetate co-treated with the compound co-treated with 4-(5-benzo(1,3)dioxol-5-yl-4-pyridin-2-yl-1H-imidazol-2-yl)benzamide] results in increased expression of ADRB1 mRNA (PMID 27188386)
- [NOG protein co-treated with Valproic Acid co-treated with the compound co-treated with 4-(5-benzo(1,3)dioxol-5-yl-4-pyridin-2-yl-1H-imidazol-2-yl)benzamide] results in increased expression of ADRB2 mRNA (PMID 27188386)
- [NOG protein co-treated with Phenylmercuric Acetate co-treated with the compound co-treated with 4-(5-benzo(1,3)dioxol-5-yl-4-pyridin-2-yl-1H-imidazol-2-yl)benzamide] results in decreased expression of ADSS1 mRNA (PMID 27188386)
- [NOG protein co-treated with trichostatin A co-treated with the compound co-treated with 4-(5-benzo(1,3)dioxol-5-yl-4-pyridin-2-yl-1H-imidazol-2-yl)benzamide] results in decreased expression of ADSS2 mRNA (PMID 27188386)
- [NOG protein co-treated with Valproic Acid co-treated with the compound co-treated with 4-(5-benzo(1,3)dioxol-5-yl-4-pyridin-2-yl-1H-imidazol-2-yl)benzamide] results in decreased expression of ADSS2 mRNA (PMID 27188386)
- [NOG protein co-treated with Phenylmercuric Acetate co-treated with the compound co-treated with 4-(5-benzo(1,3)dioxol-5-yl-4-pyridin-2-yl-1H-imidazol-2-yl)benzamide] results in decreased expression of AEBP2 mRNA (PMID 27188386)
- [NOG protein co-treated with Phenylmercuric Acetate co-treated with the compound co-treated with 4-(5-benzo(1,3)dioxol-5-yl-4-pyridin-2-yl-1H-imidazol-2-yl)benzamide] results in increased expression of AFAP1 mRNA (PMID 27188386)
- [NOG protein co-treated with trichostatin A co-treated with the compound co-treated with 4-(5-benzo(1,3)dioxol-5-yl-4-pyridin-2-yl-1H-imidazol-2-yl)benzamide] results in increased expression of AFAP1 mRNA (PMID 27188386)
- [NOG protein co-treated with Valproic Acid co-treated with the compound co-treated with 4-(5-benzo(1,3)dioxol-5-yl-4-pyridin-2-yl-1H-imidazol-2-yl)benzamide] results in increased expression of AFAP1 mRNA (PMID 27188386)
- [NOG protein co-treated with Panobinostat co-treated with the compound co-treated with 4-(5-benzo(1,3)dioxol-5-yl-4-pyridin-2-yl-1H-imidazol-2-yl)benzamide] results in increased expression of AFAP1L1 mRNA (PMID 27188386)
- [NOG protein co-treated with Phenylmercuric Acetate co-treated with the compound co-treated with 4-(5-benzo(1,3)dioxol-5-yl-4-pyridin-2-yl-1H-imidazol-2-yl)benzamide] results in increased expression of AFAP1L1 mRNA (PMID 27188386)
- [NOG protein co-treated with Valproic Acid co-treated with the compound co-treated with 4-(5-benzo(1,3)dioxol-5-yl-4-pyridin-2-yl-1H-imidazol-2-yl)benzamide] results in increased expression of AFAP1L1 mRNA (PMID 27188386)
- [NOG protein co-treated with mercuric bromide co-treated with the compound co-treated with 4-(5-benzo(1,3)dioxol-5-yl-4-pyridin-2-yl-1H-imidazol-2-yl)benzamide] results in decreased expression of AFAP1L2 mRNA (PMID 27188386)
- [NOG protein co-treated with Valproic Acid co-treated with the compound co-treated with 4-(5-benzo(1,3)dioxol-5-yl-4-pyridin-2-yl-1H-imidazol-2-yl)benzamide] results in increased expression of AFAP1L2 mRNA (PMID 27188386)
- [NOG protein co-treated with entinostat co-treated with the compound co-treated with 4-(5-benzo(1,3)dioxol-5-yl-4-pyridin-2-yl-1H-imidazol-2-yl)benzamide] results in decreased expression of AFDN mRNA (PMID 27188386)
- [NOG protein co-treated with trichostatin A co-treated with the compound co-treated with 4-(5-benzo(1,3)dioxol-5-yl-4-pyridin-2-yl-1H-imidazol-2-yl)benzamide] results in decreased expression of AFDN mRNA (PMID 27188386)
- [NOG protein co-treated with entinostat co-treated with the compound co-treated with 4-(5-benzo(1,3)dioxol-5-yl-4-pyridin-2-yl-1H-imidazol-2-yl)benzamide] results in decreased expression of AFDN-DT mRNA (PMID 27188386)
- [NOG protein co-treated with mercuric bromide co-treated with the compound co-treated with 4-(5-benzo(1,3)dioxol-5-yl-4-pyridin-2-yl-1H-imidazol-2-yl)benzamide] results in decreased expression of AFDN-DT mRNA (PMID 27188386)
- [NOG protein co-treated with Panobinostat co-treated with the compound co-treated with 4-(5-benzo(1,3)dioxol-5-yl-4-pyridin-2-yl-1H-imidazol-2-yl)benzamide] results in decreased expression of AFDN-DT mRNA (PMID 27188386)
- [NOG protein co-treated with p-Chloromercuribenzoic Acid co-treated with the compound co-treated with 4-(5-benzo(1,3)dioxol-5-yl-4-pyridin-2-yl-1H-imidazol-2-yl)benzamide] results in decreased expression of AFDN-DT mRNA (PMID 27188386)
- [NOG protein co-treated with Phenylmercuric Acetate co-treated with the compound co-treated with 4-(5-benzo(1,3)dioxol-5-yl-4-pyridin-2-yl-1H-imidazol-2-yl)benzamide] results in decreased expression of AFDN-DT mRNA (PMID 27188386)
- [NOG protein co-treated with trichostatin A co-treated with the compound co-treated with 4-(5-benzo(1,3)dioxol-5-yl-4-pyridin-2-yl-1H-imidazol-2-yl)benzamide] results in decreased expression of AFDN-DT mRNA (PMID 27188386)
- [NOG protein co-treated with Valproic Acid co-treated with the compound co-treated with 4-(5-benzo(1,3)dioxol-5-yl-4-pyridin-2-yl-1H-imidazol-2-yl)benzamide] results in decreased expression of AFDN-DT mRNA (PMID 27188386)
- [NOG protein co-treated with Valproic Acid co-treated with the compound co-treated with 4-(5-benzo(1,3)dioxol-5-yl-4-pyridin-2-yl-1H-imidazol-2-yl)benzamide] results in increased expression of AFF2 mRNA (PMID 27188386)
- [NOG protein co-treated with Phenylmercuric Acetate co-treated with the compound co-treated with 4-(5-benzo(1,3)dioxol-5-yl-4-pyridin-2-yl-1H-imidazol-2-yl)benzamide] results in increased expression of AFF3 mRNA (PMID 27188386)
- [NOG protein co-treated with Valproic Acid co-treated with the compound co-treated with 4-(5-benzo(1,3)dioxol-5-yl-4-pyridin-2-yl-1H-imidazol-2-yl)benzamide] results in increased expression of AFF3 mRNA (PMID 27188386)
- [NOG protein co-treated with Phenylmercuric Acetate co-treated with the compound co-treated with 4-(5-benzo(1,3)dioxol-5-yl-4-pyridin-2-yl-1H-imidazol-2-yl)benzamide] results in increased expression of AFF4 mRNA (PMID 27188386)
- [NOG protein co-treated with trichostatin A co-treated with the compound co-treated with 4-(5-benzo(1,3)dioxol-5-yl-4-pyridin-2-yl-1H-imidazol-2-yl)benzamide] results in increased expression of AFF4 mRNA (PMID 27188386)
- [NOG protein co-treated with mercuric bromide co-treated with the compound co-treated with 4-(5-benzo(1,3)dioxol-5-yl-4-pyridin-2-yl-1H-imidazol-2-yl)benzamide] results in increased expression of AFP mRNA (PMID 27188386)
- [NOG protein co-treated with Phenylmercuric Acetate co-treated with the compound co-treated with 4-(5-benzo(1,3)dioxol-5-yl-4-pyridin-2-yl-1H-imidazol-2-yl)benzamide] results in increased expression of AFP mRNA (PMID 27188386)
- [NOG protein co-treated with methylmercuric chloride co-treated with the compound co-treated with 4-(5-benzo(1,3)dioxol-5-yl-4-pyridin-2-yl-1H-imidazol-2-yl)benzamide] results in increased expression of AGAP1 mRNA (PMID 27188386)
- [NOG protein co-treated with methylmercuric chloride co-treated with the compound co-treated with 4-(5-benzo(1,3)dioxol-5-yl-4-pyridin-2-yl-1H-imidazol-2-yl)benzamide] results in decreased expression of AGBL1 mRNA (PMID 27188386)
- [NOG protein co-treated with trichostatin A co-treated with the compound co-treated with 4-(5-benzo(1,3)dioxol-5-yl-4-pyridin-2-yl-1H-imidazol-2-yl)benzamide] results in decreased expression of AGBL1 mRNA (PMID 27188386)
- [NOG protein co-treated with Valproic Acid co-treated with the compound co-treated with 4-(5-benzo(1,3)dioxol-5-yl-4-pyridin-2-yl-1H-imidazol-2-yl)benzamide] results in decreased expression of AGBL1 mRNA (PMID 27188386)
- [NOG protein co-treated with Vorinostat co-treated with the compound co-treated with 4-(5-benzo(1,3)dioxol-5-yl-4-pyridin-2-yl-1H-imidazol-2-yl)benzamide] results in decreased expression of AGBL1 mRNA (PMID 27188386)
- [NOG protein co-treated with Phenylmercuric Acetate co-treated with the compound co-treated with 4-(5-benzo(1,3)dioxol-5-yl-4-pyridin-2-yl-1H-imidazol-2-yl)benzamide] results in decreased expression of AGBL2 mRNA (PMID 27188386)
- [NOG protein co-treated with trichostatin A co-treated with the compound co-treated with 4-(5-benzo(1,3)dioxol-5-yl-4-pyridin-2-yl-1H-imidazol-2-yl)benzamide] results in decreased expression of AGBL2 mRNA (PMID 27188386)
- [NOG protein co-treated with Valproic Acid co-treated with the compound co-treated with 4-(5-benzo(1,3)dioxol-5-yl-4-pyridin-2-yl-1H-imidazol-2-yl)benzamide] results in decreased expression of AGBL2 mRNA (PMID 27188386)
- [NOG protein co-treated with trichostatin A co-treated with the compound co-treated with 4-(5-benzo(1,3)dioxol-5-yl-4-pyridin-2-yl-1H-imidazol-2-yl)benzamide] results in decreased expression of AGBL3 mRNA (PMID 27188386)
- [NOG protein co-treated with Valproic Acid co-treated with the compound co-treated with 4-(5-benzo(1,3)dioxol-5-yl-4-pyridin-2-yl-1H-imidazol-2-yl)benzamide] results in decreased expression of AGBL3 mRNA (PMID 27188386)
- [NOG protein co-treated with Phenylmercuric Acetate co-treated with the compound co-treated with 4-(5-benzo(1,3)dioxol-5-yl-4-pyridin-2-yl-1H-imidazol-2-yl)benzamide] results in increased expression of AGBL5 mRNA (PMID 27188386)
- [NOG protein co-treated with methylmercuric chloride co-treated with the compound co-treated with 4-(5-benzo(1,3)dioxol-5-yl-4-pyridin-2-yl-1H-imidazol-2-yl)benzamide] results in increased expression of AGO2 mRNA (PMID 27188386)
- [NOG protein co-treated with entinostat co-treated with the compound co-treated with 4-(5-benzo(1,3)dioxol-5-yl-4-pyridin-2-yl-1H-imidazol-2-yl)benzamide] results in decreased expression of AGO4 mRNA (PMID 27188386)
- [NOG protein co-treated with Phenylmercuric Acetate co-treated with the compound co-treated with 4-(5-benzo(1,3)dioxol-5-yl-4-pyridin-2-yl-1H-imidazol-2-yl)benzamide] results in decreased expression of AGO4 mRNA (PMID 27188386)
- [NOG protein co-treated with Valproic Acid co-treated with the compound co-treated with 4-(5-benzo(1,3)dioxol-5-yl-4-pyridin-2-yl-1H-imidazol-2-yl)benzamide] results in decreased expression of AGO4 mRNA (PMID 27188386)
- [NOG protein co-treated with entinostat co-treated with the compound co-treated with 4-(5-benzo(1,3)dioxol-5-yl-4-pyridin-2-yl-1H-imidazol-2-yl)benzamide] results in increased expression of AGPAT2 mRNA (PMID 27188386)
- [NOG protein co-treated with Phenylmercuric Acetate co-treated with the compound co-treated with 4-(5-benzo(1,3)dioxol-5-yl-4-pyridin-2-yl-1H-imidazol-2-yl)benzamide] results in increased expression of AGPAT3 mRNA (PMID 27188386)
- [NOG protein co-treated with trichostatin A co-treated with the compound co-treated with 4-(5-benzo(1,3)dioxol-5-yl-4-pyridin-2-yl-1H-imidazol-2-yl)benzamide] results in increased expression of AGPAT3 mRNA (PMID 27188386)
- the compound inhibits the reaction [Resveratrol inhibits the reaction [AGT protein results in increased phosphorylation of PPP1R12A protein]] (PMID 24965170)
- [NOG protein co-treated with entinostat co-treated with the compound co-treated with 4-(5-benzo(1,3)dioxol-5-yl-4-pyridin-2-yl-1H-imidazol-2-yl)benzamide] results in decreased expression of AHI1 mRNA (PMID 27188386)
- [NOG protein co-treated with Valproic Acid co-treated with the compound co-treated with 4-(5-benzo(1,3)dioxol-5-yl-4-pyridin-2-yl-1H-imidazol-2-yl)benzamide] results in decreased expression of AHI1 mRNA (PMID 27188386)
- [NOG protein co-treated with Panobinostat co-treated with the compound co-treated with 4-(5-benzo(1,3)dioxol-5-yl-4-pyridin-2-yl-1H-imidazol-2-yl)benzamide] results in increased expression of AHNAK mRNA (PMID 27188386)
- [NOG protein co-treated with Phenylmercuric Acetate co-treated with the compound co-treated with 4-(5-benzo(1,3)dioxol-5-yl-4-pyridin-2-yl-1H-imidazol-2-yl)benzamide] results in increased expression of AHNAK mRNA (PMID 27188386)
- [NOG protein co-treated with trichostatin A co-treated with the compound co-treated with 4-(5-benzo(1,3)dioxol-5-yl-4-pyridin-2-yl-1H-imidazol-2-yl)benzamide] results in increased expression of AHNAK mRNA (PMID 27188386)
- [NOG protein co-treated with entinostat co-treated with the compound co-treated with 4-(5-benzo(1,3)dioxol-5-yl-4-pyridin-2-yl-1H-imidazol-2-yl)benzamide] results in increased expression of AHNAK2 mRNA (PMID 27188386)
- [NOG protein co-treated with Phenylmercuric Acetate co-treated with the compound co-treated with 4-(5-benzo(1,3)dioxol-5-yl-4-pyridin-2-yl-1H-imidazol-2-yl)benzamide] results in increased expression of AHNAK2 mRNA (PMID 27188386)
- [NOG protein co-treated with Valproic Acid co-treated with the compound co-treated with 4-(5-benzo(1,3)dioxol-5-yl-4-pyridin-2-yl-1H-imidazol-2-yl)benzamide] results in increased expression of AHNAK2 mRNA (PMID 27188386)
- [NOG protein co-treated with Valproic Acid co-treated with the compound co-treated with 4-(5-benzo(1,3)dioxol-5-yl-4-pyridin-2-yl-1H-imidazol-2-yl)benzamide] results in increased expression of AHR mRNA (PMID 27188386)
- [NOG protein co-treated with trichostatin A co-treated with the compound co-treated with 4-(5-benzo(1,3)dioxol-5-yl-4-pyridin-2-yl-1H-imidazol-2-yl)benzamide] results in decreased expression of AHSA2P mRNA (PMID 27188386)
- [NOG protein co-treated with Valproic Acid co-treated with the compound co-treated with 4-(5-benzo(1,3)dioxol-5-yl-4-pyridin-2-yl-1H-imidazol-2-yl)benzamide] results in decreased expression of AHSA2P mRNA (PMID 27188386)
- [NOG protein co-treated with Valproic Acid co-treated with the compound co-treated with 4-(5-benzo(1,3)dioxol-5-yl-4-pyridin-2-yl-1H-imidazol-2-yl)benzamide] results in increased expression of AIF1L mRNA (PMID 27188386)
- [NOG protein co-treated with Phenylmercuric Acetate co-treated with the compound co-treated with 4-(5-benzo(1,3)dioxol-5-yl-4-pyridin-2-yl-1H-imidazol-2-yl)benzamide] results in increased expression of AIFM2 mRNA (PMID 27188386)
- [NOG protein co-treated with Valproic Acid co-treated with the compound co-treated with 4-(5-benzo(1,3)dioxol-5-yl-4-pyridin-2-yl-1H-imidazol-2-yl)benzamide] results in decreased expression of AIFM3 mRNA (PMID 27188386)
- [NOG protein co-treated with Phenylmercuric Acetate co-treated with the compound co-treated with 4-(5-benzo(1,3)dioxol-5-yl-4-pyridin-2-yl-1H-imidazol-2-yl)benzamide] results in increased expression of AIG1 mRNA (PMID 27188386)
- [NOG protein co-treated with trichostatin A co-treated with the compound co-treated with 4-(5-benzo(1,3)dioxol-5-yl-4-pyridin-2-yl-1H-imidazol-2-yl)benzamide] results in decreased expression of AIG1 mRNA (PMID 27188386)
- [NOG protein co-treated with Valproic Acid co-treated with the compound co-treated with 4-(5-benzo(1,3)dioxol-5-yl-4-pyridin-2-yl-1H-imidazol-2-yl)benzamide] results in decreased expression of AIG1 mRNA (PMID 27188386)
- [NOG protein co-treated with Valproic Acid co-treated with the compound co-treated with 4-(5-benzo(1,3)dioxol-5-yl-4-pyridin-2-yl-1H-imidazol-2-yl)benzamide] results in increased expression of AIG1 mRNA (PMID 27188386)
- [NOG protein co-treated with Valproic Acid co-treated with the compound co-treated with 4-(5-benzo(1,3)dioxol-5-yl-4-pyridin-2-yl-1H-imidazol-2-yl)benzamide] results in decreased expression of AIMP1 mRNA (PMID 27188386)
- [NOG protein co-treated with entinostat co-treated with the compound co-treated with 4-(5-benzo(1,3)dioxol-5-yl-4-pyridin-2-yl-1H-imidazol-2-yl)benzamide] results in increased expression of AJAP1 mRNA (PMID 27188386)
- [NOG protein co-treated with mercuric bromide co-treated with the compound co-treated with 4-(5-benzo(1,3)dioxol-5-yl-4-pyridin-2-yl-1H-imidazol-2-yl)benzamide] results in increased expression of AJAP1 mRNA (PMID 27188386)
- [NOG protein co-treated with Panobinostat co-treated with the compound co-treated with 4-(5-benzo(1,3)dioxol-5-yl-4-pyridin-2-yl-1H-imidazol-2-yl)benzamide] results in increased expression of AJAP1 mRNA (PMID 27188386)
- [NOG protein co-treated with p-Chloromercuribenzoic Acid co-treated with the compound co-treated with 4-(5-benzo(1,3)dioxol-5-yl-4-pyridin-2-yl-1H-imidazol-2-yl)benzamide] results in increased expression of AJAP1 mRNA (PMID 27188386)
- [NOG protein co-treated with Phenylmercuric Acetate co-treated with the compound co-treated with 4-(5-benzo(1,3)dioxol-5-yl-4-pyridin-2-yl-1H-imidazol-2-yl)benzamide] results in increased expression of AJAP1 mRNA (PMID 27188386)
- [NOG protein co-treated with Valproic Acid co-treated with the compound co-treated with 4-(5-benzo(1,3)dioxol-5-yl-4-pyridin-2-yl-1H-imidazol-2-yl)benzamide] results in increased expression of AJAP1 mRNA (PMID 27188386)
- [NOG protein co-treated with Vorinostat co-treated with the compound co-treated with 4-(5-benzo(1,3)dioxol-5-yl-4-pyridin-2-yl-1H-imidazol-2-yl)benzamide] results in increased expression of AJAP1 mRNA (PMID 27188386)
- [NOG protein co-treated with entinostat co-treated with the compound co-treated with 4-(5-benzo(1,3)dioxol-5-yl-4-pyridin-2-yl-1H-imidazol-2-yl)benzamide] results in decreased expression of AJUBA mRNA (PMID 27188386)
- [NOG protein co-treated with trichostatin A co-treated with the compound co-treated with 4-(5-benzo(1,3)dioxol-5-yl-4-pyridin-2-yl-1H-imidazol-2-yl)benzamide] results in decreased expression of AJUBA mRNA (PMID 27188386)
- [NOG protein co-treated with Valproic Acid co-treated with the compound co-treated with 4-(5-benzo(1,3)dioxol-5-yl-4-pyridin-2-yl-1H-imidazol-2-yl)benzamide] results in decreased expression of AJUBA mRNA (PMID 27188386)
- [NOG protein co-treated with trichostatin A co-treated with the compound co-treated with 4-(5-benzo(1,3)dioxol-5-yl-4-pyridin-2-yl-1H-imidazol-2-yl)benzamide] results in increased expression of AK2 mRNA (PMID 27188386)
- [NOG protein co-treated with Valproic Acid co-treated with the compound co-treated with 4-(5-benzo(1,3)dioxol-5-yl-4-pyridin-2-yl-1H-imidazol-2-yl)benzamide] results in increased expression of AK2 mRNA (PMID 27188386)
- [NOG protein co-treated with Phenylmercuric Acetate co-treated with the compound co-treated with 4-(5-benzo(1,3)dioxol-5-yl-4-pyridin-2-yl-1H-imidazol-2-yl)benzamide] results in increased expression of AK3 mRNA (PMID 27188386)
- [NOG protein co-treated with entinostat co-treated with the compound co-treated with 4-(5-benzo(1,3)dioxol-5-yl-4-pyridin-2-yl-1H-imidazol-2-yl)benzamide] results in increased expression of AK4 mRNA (PMID 27188386)
- [NOG protein co-treated with Phenylmercuric Acetate co-treated with the compound co-treated with 4-(5-benzo(1,3)dioxol-5-yl-4-pyridin-2-yl-1H-imidazol-2-yl)benzamide] results in increased expression of AK4 mRNA (PMID 27188386)
- [NOG protein co-treated with Valproic Acid co-treated with the compound co-treated with 4-(5-benzo(1,3)dioxol-5-yl-4-pyridin-2-yl-1H-imidazol-2-yl)benzamide] results in increased expression of AK4 mRNA (PMID 27188386)
- [NOG protein co-treated with Phenylmercuric Acetate co-treated with the compound co-treated with 4-(5-benzo(1,3)dioxol-5-yl-4-pyridin-2-yl-1H-imidazol-2-yl)benzamide] results in decreased expression of AK5 mRNA (PMID 27188386)
- [NOG protein co-treated with Phenylmercuric Acetate co-treated with the compound co-treated with 4-(5-benzo(1,3)dioxol-5-yl-4-pyridin-2-yl-1H-imidazol-2-yl)benzamide] results in decreased expression of AK7 mRNA (PMID 27188386)
- [NOG protein co-treated with Valproic Acid co-treated with the compound co-treated with 4-(5-benzo(1,3)dioxol-5-yl-4-pyridin-2-yl-1H-imidazol-2-yl)benzamide] results in increased expression of AK9 mRNA (PMID 27188386)
- [NOG protein co-treated with Vorinostat co-treated with the compound co-treated with 4-(5-benzo(1,3)dioxol-5-yl-4-pyridin-2-yl-1H-imidazol-2-yl)benzamide] results in increased expression of AK9 mRNA (PMID 27188386)
- [NOG protein co-treated with entinostat co-treated with the compound co-treated with 4-(5-benzo(1,3)dioxol-5-yl-4-pyridin-2-yl-1H-imidazol-2-yl)benzamide] results in increased expression of AKAP1 mRNA (PMID 27188386)
- [NOG protein co-treated with Phenylmercuric Acetate co-treated with the compound co-treated with 4-(5-benzo(1,3)dioxol-5-yl-4-pyridin-2-yl-1H-imidazol-2-yl)benzamide] results in increased expression of AKAP10 mRNA (PMID 27188386)
- [NOG protein co-treated with Panobinostat co-treated with the compound co-treated with 4-(5-benzo(1,3)dioxol-5-yl-4-pyridin-2-yl-1H-imidazol-2-yl)benzamide] results in decreased expression of AKAP12 mRNA (PMID 27188386)
- [NOG protein co-treated with trichostatin A co-treated with the compound co-treated with 4-(5-benzo(1,3)dioxol-5-yl-4-pyridin-2-yl-1H-imidazol-2-yl)benzamide] results in decreased expression of AKAP12 mRNA (PMID 27188386)
- [NOG protein co-treated with Phenylmercuric Acetate co-treated with the compound co-treated with 4-(5-benzo(1,3)dioxol-5-yl-4-pyridin-2-yl-1H-imidazol-2-yl)benzamide] results in increased expression of AKAP19 mRNA (PMID 27188386)
- [NOG protein co-treated with Valproic Acid co-treated with the compound co-treated with 4-(5-benzo(1,3)dioxol-5-yl-4-pyridin-2-yl-1H-imidazol-2-yl)benzamide] results in decreased expression of AKAP8L mRNA (PMID 27188386)
- [NOG protein co-treated with trichostatin A co-treated with the compound co-treated with 4-(5-benzo(1,3)dioxol-5-yl-4-pyridin-2-yl-1H-imidazol-2-yl)benzamide] results in decreased expression of AKAP9 mRNA (PMID 27188386)
- [NOG protein co-treated with Valproic Acid co-treated with the compound co-treated with 4-(5-benzo(1,3)dioxol-5-yl-4-pyridin-2-yl-1H-imidazol-2-yl)benzamide] results in decreased expression of AKAP9 mRNA (PMID 27188386)
- [NOG protein co-treated with Valproic Acid co-treated with the compound co-treated with 4-(5-benzo(1,3)dioxol-5-yl-4-pyridin-2-yl-1H-imidazol-2-yl)benzamide] results in increased expression of AKR1B1 mRNA (PMID 27188386)
- [NOG protein co-treated with Phenylmercuric Acetate co-treated with the compound co-treated with 4-(5-benzo(1,3)dioxol-5-yl-4-pyridin-2-yl-1H-imidazol-2-yl)benzamide] results in increased expression of AKR1B10 mRNA (PMID 27188386)
- [NOG protein co-treated with mercuric bromide co-treated with the compound co-treated with 4-(5-benzo(1,3)dioxol-5-yl-4-pyridin-2-yl-1H-imidazol-2-yl)benzamide] results in increased expression of AKR1C1 mRNA (PMID 27188386)
- [NOG protein co-treated with p-Chloromercuribenzoic Acid co-treated with the compound co-treated with 4-(5-benzo(1,3)dioxol-5-yl-4-pyridin-2-yl-1H-imidazol-2-yl)benzamide] results in increased expression of AKR1C1 mRNA (PMID 27188386)
- [NOG protein co-treated with Phenylmercuric Acetate co-treated with the compound co-treated with 4-(5-benzo(1,3)dioxol-5-yl-4-pyridin-2-yl-1H-imidazol-2-yl)benzamide] results in increased expression of AKR1C1 mRNA (PMID 27188386)
- [NOG protein co-treated with trichostatin A co-treated with the compound co-treated with 4-(5-benzo(1,3)dioxol-5-yl-4-pyridin-2-yl-1H-imidazol-2-yl)benzamide] results in increased expression of AKR1C1 mRNA (PMID 27188386)
- [NOG protein co-treated with Valproic Acid co-treated with the compound co-treated with 4-(5-benzo(1,3)dioxol-5-yl-4-pyridin-2-yl-1H-imidazol-2-yl)benzamide] results in increased expression of AKR1C1 mRNA (PMID 27188386)
- [NOG protein co-treated with Vorinostat co-treated with the compound co-treated with 4-(5-benzo(1,3)dioxol-5-yl-4-pyridin-2-yl-1H-imidazol-2-yl)benzamide] results in increased expression of AKR1C1 mRNA (PMID 27188386)
- [NOG protein co-treated with mercuric bromide co-treated with the compound co-treated with 4-(5-benzo(1,3)dioxol-5-yl-4-pyridin-2-yl-1H-imidazol-2-yl)benzamide] results in increased expression of AKR1C2 mRNA (PMID 27188386)
- [NOG protein co-treated with p-Chloromercuribenzoic Acid co-treated with the compound co-treated with 4-(5-benzo(1,3)dioxol-5-yl-4-pyridin-2-yl-1H-imidazol-2-yl)benzamide] results in increased expression of AKR1C2 mRNA (PMID 27188386)
- [NOG protein co-treated with Phenylmercuric Acetate co-treated with the compound co-treated with 4-(5-benzo(1,3)dioxol-5-yl-4-pyridin-2-yl-1H-imidazol-2-yl)benzamide] results in increased expression of AKR1C2 mRNA (PMID 27188386)
- [NOG protein co-treated with trichostatin A co-treated with the compound co-treated with 4-(5-benzo(1,3)dioxol-5-yl-4-pyridin-2-yl-1H-imidazol-2-yl)benzamide] results in increased expression of AKR1C2 mRNA (PMID 27188386)
- [NOG protein co-treated with Valproic Acid co-treated with the compound co-treated with 4-(5-benzo(1,3)dioxol-5-yl-4-pyridin-2-yl-1H-imidazol-2-yl)benzamide] results in increased expression of AKR1C2 mRNA (PMID 27188386)
- [NOG protein co-treated with Vorinostat co-treated with the compound co-treated with 4-(5-benzo(1,3)dioxol-5-yl-4-pyridin-2-yl-1H-imidazol-2-yl)benzamide] results in increased expression of AKR1C2 mRNA (PMID 27188386)
- [NOG protein co-treated with mercuric bromide co-treated with the compound co-treated with 4-(5-benzo(1,3)dioxol-5-yl-4-pyridin-2-yl-1H-imidazol-2-yl)benzamide] results in increased expression of AKR1C3 mRNA (PMID 27188386)
- [NOG protein co-treated with p-Chloromercuribenzoic Acid co-treated with the compound co-treated with 4-(5-benzo(1,3)dioxol-5-yl-4-pyridin-2-yl-1H-imidazol-2-yl)benzamide] results in increased expression of AKR1C3 mRNA (PMID 27188386)
- [NOG protein co-treated with Phenylmercuric Acetate co-treated with the compound co-treated with 4-(5-benzo(1,3)dioxol-5-yl-4-pyridin-2-yl-1H-imidazol-2-yl)benzamide] results in increased expression of AKR1C3 mRNA (PMID 27188386)
- [NOG protein co-treated with Valproic Acid co-treated with the compound co-treated with 4-(5-benzo(1,3)dioxol-5-yl-4-pyridin-2-yl-1H-imidazol-2-yl)benzamide] results in increased expression of AKR1C3 mRNA (PMID 27188386)
- [NOG protein co-treated with Valproic Acid co-treated with the compound co-treated with 4-(5-benzo(1,3)dioxol-5-yl-4-pyridin-2-yl-1H-imidazol-2-yl)benzamide] results in increased expression of AKR1E2 mRNA (PMID 27188386)
- the compound inhibits the reaction [Agmatine inhibits the reaction [Palmitic Acid results in decreased phosphorylation of AKT1 protein]] (PMID 35747990)
- the compound inhibits the reaction [[Dexamethasone co-treated with ascorbate-2-phosphate co-treated with beta-glycerophosphoric acid] results in increased phosphorylation of AKT1 protein] (PMID 23111315)
- the compound inhibits the reaction [rubimaillin results in decreased phosphorylation of AKT1 protein] (PMID 23466342)
- the compound inhibits the reaction [sodium arsenite results in decreased phosphorylation of AKT1 protein] (PMID 38734222)
- [NOG protein co-treated with Valproic Acid co-treated with the compound co-treated with 4-(5-benzo(1,3)dioxol-5-yl-4-pyridin-2-yl-1H-imidazol-2-yl)benzamide] results in decreased expression of AKT2 mRNA (PMID 27188386)
- [NOG protein co-treated with entinostat co-treated with the compound co-treated with 4-(5-benzo(1,3)dioxol-5-yl-4-pyridin-2-yl-1H-imidazol-2-yl)benzamide] results in decreased expression of AKT3 mRNA (PMID 27188386)
- [NOG protein co-treated with methylmercuric chloride co-treated with the compound co-treated with 4-(5-benzo(1,3)dioxol-5-yl-4-pyridin-2-yl-1H-imidazol-2-yl)benzamide] results in decreased expression of AKT3 mRNA (PMID 27188386)
- [NOG protein co-treated with trichostatin A co-treated with the compound co-treated with 4-(5-benzo(1,3)dioxol-5-yl-4-pyridin-2-yl-1H-imidazol-2-yl)benzamide] results in decreased expression of AKT3 mRNA (PMID 27188386)
- [NOG protein co-treated with trichostatin A co-treated with the compound co-treated with 4-(5-benzo(1,3)dioxol-5-yl-4-pyridin-2-yl-1H-imidazol-2-yl)benzamide] results in decreased expression of ALAD mRNA (PMID 27188386)
- the compound inhibits the reaction [Fenofibrate inhibits the reaction [ALB protein modified form results in increased expression of ICAM1 mRNA]] (PMID 20580385)

Compound: dorsomorphin (MeSH C516138)
